Signed signalling graph, receptors to effectors. Organism: Homo sapiens.

serotonin activates (+) HTR4; HTR1A; HTR5A; HTR2A; HTR3C
HTR3C (any of HTR3C, HTR3D, HTR3E, HTR3A, HTR3B) activates (+) Ion channel
HTR2A (any of HTR2A, HTR2B, HTR2C) activates (+) GNAQ; CACNA1C
CACNA1C (any of CACNA1C, CACNA1D, CACNA1F, CACNA1S) activates (+) Ion channel
GNAQ activates (+) PLCB1; PLA2G4B
PLA2G4B (any of PLA2G4B, PLA2G4E, PLA2G4F, PLA2G4D, PLA2G4A, PLA2G4C, JMJD7-PLA2G4B) activates (+) Lipid degradation
PLCB1 (any of PLCB1, PLCB2, PLCB3, PLCB4) activates (+) 1D-myo-inositol 1,4,5-trisphosphate; diglyceride
diglyceride activates (+) PRKCA
1D-myo-inositol 1,4,5-trisphosphate activates (+) ITPR1
ITPR1 (any of ITPR1, ITPR2, ITPR3) activates (+) Ion channel
HTR5A activates (+) GNB5
HTR1A (any of HTR1A, HTR1B, HTR1D, HTR1E, HTR1F) activates (+) GNB5
GNB5 (any of GNB5, GNAI1, GNAI2, GNAI3, GNAO1, GNB1, GNB2, GNB3, GNG3, GNG4, GNG5, GNG7, GNG10, GNG11, GNGT1, GNGT2, GNG13, GNG2, GNG12, GNB4, GNG8) activates (+) PLCB1; KCNJ3
GNB5 (any of GNB5, GNAI1, GNAI2, GNAI3, GNAO1, GNB1, GNB2, GNB3, GNG3, GNG4, GNG5, GNG7, GNG10, GNG11, GNGT1, GNGT2, GNG13, GNG2, GNG12, GNB4, GNG8) inhibits (-) CACNA1A; ADCY5
CACNA1A (any of CACNA1A, CACNA1B) activates (+) Ion channel
KCNJ3 (any of KCNJ3, KCNJ5, KCNJ6, KCNJ9) activates (+) Ion channel
PLCB1 (any of PLCB1, PLCB2, PLCB3, PLCB4) activates (+) diglyceride; 1D-myo-inositol 1,4,5-trisphosphate
ITPR1 (any of ITPR1, ITPR2, ITPR3) activates (+) calcium atom
calcium atom activates (+) PRKCA; DUSP1; HRAS
HRAS (any of HRAS, KRAS, NRAS) activates (+) ARAF
ARAF (any of ARAF, RAF1, BRAF) activates (+) MAP2K1
MAP2K1 activates (+) MAPK1
DUSP1 inhibits (-) MAPK1
MAPK1 (any of MAPK1, MAPK3) activates (+) PRKCA
PRKCA inhibits (-) CASP3
CASP3 activates (+) Apoptosis
HTR4 (any of HTR4, HTR6, HTR7) activates (+) GNAS
GNAS activates (+) ADCY5
calcium atom activates (+) PRKCA
PRKCA (any of PRKCA, PRKCB, PRKCG) activates (+) Apoptosis / Biological rhythms
RAPGEF3 activates (+) 3',5'-cyclic AMP
calcium atom activates (+) TRPC1
TRPC1 activates (+) Ion channel
serotonin activates (+) HTR2A
HTR2A (any of HTR2A, HTR2B, HTR2C) activates (+) GNAQ
GNAQ activates (+) PLCB1
PLCB1 (any of PLCB1, PLCB2, PLCB3, PLCB4) activates (+) 1D-myo-inositol 1,4,5-trisphosphate
PTGS1 (any of PTGS1, PTGS2) inhibits (-) ADCY5
ADCY5 activates (+) 3',5'-cyclic AMP
3',5'-cyclic AMP activates (+) PRKACA
PRKACA (any of PRKACA, PRKACB, PRKACG) activates (+) Apoptosis

Genes (86): ADCY5, ARAF, BRAF, CACNA1A, CACNA1B, CACNA1C, CACNA1D, CACNA1F, CACNA1S, CASP3, DUSP1, GNAI1, GNAI2, GNAI3, GNAO1, GNAQ, GNAS, GNB1, GNB2, GNB3, GNB4, GNB5, GNG10, GNG11, GNG12, GNG13, GNG2, GNG3, GNG4, GNG5, GNG7, GNG8, GNGT1, GNGT2, HRAS, HTR1A, HTR1B, HTR1D, HTR1E, HTR1F, HTR2A, HTR2B, HTR2C, HTR3A, HTR3B, HTR3C, HTR3D, HTR3E, HTR4, HTR5A, HTR6, HTR7, ITPR1, ITPR2, ITPR3, JMJD7-PLA2G4B, KCNJ3, KCNJ5, KCNJ6, KCNJ9, KRAS, MAP2K1, MAPK1, MAPK3, NRAS, PLA2G4A, PLA2G4B, PLA2G4C, PLA2G4D, PLA2G4E, PLA2G4F, PLCB1, PLCB2, PLCB3, PLCB4, PRKACA, PRKACB, PRKACG, PRKCA, PRKCB, PRKCG, PTGS1, PTGS2, RAF1, RAPGEF3, TRPC1

Pathway: Serotonergic synapse